Examples of biological networks (A) Protein-protein interaction
Statistical Methods in Integrative Genomics. Sylvia Richardson, et al. Annu Rev Stat Appl. 2016 Jun;3:181-209. PMC4963036, Figure 4

Examples of biological networks (A) Protein-protein interaction. The edges are detected from experiment for physical interaction. (B) Co-expression network. The edges are inferred from the expression data of a group of samples, as dichotomized correlation or partial correlation matrix. (C) Gene regulatory network. The Octagons indicate protein activity and the ovals indicates gene expression. The dash line between g3 and a3 indicates a3 is the activity of the protein that is encoded by g3. (D) Signaling pathway. EGFR (epidermal growth factor receptor) is a receptor located at cell surface that can be activated by epidermal growth factor. The symbol−P arounds a protein indicates a phosphorylation of the corresponding protein.
